# SLC4A4 (solute carrier family 4 member 4)

Organism: Homo sapiens
Source: PhosphoSitePlus regulatory sites

Modified sites with a known effect (6):
- T49 phosphorylation: RRRHKRKtGHKEKKE | function: activity, induced | note: S1026 phosphorylation alters stoichiometry shift, while T49 mediates increase in membrane conductance. | PMID 12730338
- S65 phosphorylation: ERISENYsDKSDIEN | function: intracellular localization | note: reduction of surface expression; inhibition by STLK3 | PMID 23431199
- S232 phosphorylation: ADIGKTVsSASRMFT | domain Band_3_cyto | function: protein conformation; activity, inhibited | PMID 30377224
- S233 phosphorylation: DIGKTVSsASRMFTN | domain Band_3_cyto | function: protein conformation; activity, inhibited | PMID 30377224
- S235 phosphorylation: GKTVSSAsRMFTNPD | domain Band_3_cyto | function: protein conformation; activity, inhibited | PMID 30377224
- S1026 phosphorylation: KKKKKKGsLDSDNDD | function: activity, induced; molecular association, regulation | protein binding: CA2 (induced) | note: S1026 phosphorylation alters stoichiometry shift, while T49 mediates increase in membrane conductance. | PMID 12411514; 12730338

Protein type: Membrane protein, integral; Membrane protein, multi-pass; Transporter; Transporter, SLC family
UniProt: Q9Y6R1
